MNXR105901: Y+LAT2 Utilized transport

Reaction: L-histidine [side 1] + Na(+) [side 2] + L-isoleucine [side 2] = L-histidine [side 2] + Na(+) [side 1] + L-isoleucine [side 1]
Mass and charge balanced. Transport between compartments.
Compounds:
- L-histidine (MNXM1107769; chebi:57595), C6H9N3O2, charge 0, SMILES [NH3+][C@@H](CC1=CNC=N1)C(=O)[O-]
- Na(+) (MNXM27; chebi:29101), Na, charge 1, SMILES [Na+]
- L-isoleucine (MNXM728337; chebi:58045), C6H13NO2, charge 0, SMILES CC[C@H](C)[C@H]([NH3+])C(=O)[O-]

The same reaction in each source database:
- BiGG r1990 (Y+LAT2 Utilized transport): L-Isoleucine [cytosol] + Sodium [cytosol] + L-Histidine [extracellular] = L-Histidine [cytosol] + L-Isoleucine [extracellular] + Sodium [extracellular]
- VMH r1990: Sodium [extracellular] + L-histidine [cytosol] + L-isoleucine [extracellular] => Sodium [cytosol] + L-histidine [extracellular] + L-isoleucine [cytosol]
